BioModels MODEL1006230088: Inada2009_AtrioventricularNode_NodalCell

Publication: PMID 19843444

This a model from the article:
One-dimensional mathematical model of the atrioventricular node including atrio-nodal, nodal, and nodal-his cells.
Inada S, Hancox JC, Zhang H, Boyett MR. Biophys J 2009 Oct 21;97(8):2117-27 19843444 ,
Abstract:
Mathematical models are a repository of knowledge as well as research and teaching tools. Although action potential models have been developed for most regions of the heart, there is no model for the atrioventricular node (AVN). We have developed action potential models for single atrio-nodal, nodal, and nodal-His cells. The models have the same action potential shapes and refractoriness as observed in experiments. Using these models, together with models for the sinoatrial node (SAN) and atrial muscle, we have developed a one-dimensional (1D) multicellular model including the SAN and AVN. The multicellular model has slow and fast pathways into the AVN and using it we have analyzed the rich behavior of the AVN. Under normal conditions, action potentials were initiated in the SAN center and then propagated through the atrium and AVN. The relationship between the AVN conduction time and the timing of a premature stimulus (conduction curve) is consistent with experimental data. After premature stimulation, atrioventricular nodal reentry could occur. After slow pathway ablation or block of the L-type Ca(2+) current, atrioventricular nodal reentry was abolished. During atrial fibrillation, the AVN limited the number of action potentials transmitted to the ventricle. In the absence of SAN pacemaking, the inferior nodal extension acted as the pacemaker. In conclusion, we have developed what we believe is the first detailed mathematical model of the AVN and it shows the typical physiological and pathophysiological characteristics of the tissue. The model can be used as a tool to analyze the complex structure and behavior of the AVN.
This model was taken from the CellML repository and automatically converted to SBML.
The original model was: Inada S, Hancox JC, Zhang H, Boyett MR. (2009) - version=1.0
The original CellML model was created by:
Penny Noble
The University of Oxford


Rules and equations
- d(V_membrane)/dt = (-(i_Na + i_CaL + i_to + i_Kr + i_f + i_st + i_K1 + i_NaCa + i_p + i_b + i_ACh)) / C
- d(y)/dt = (y_inf - y) / tau_y
- d(paf)/dt = (paf_infinity - paf) / tau_paf
- d(pas)/dt = (pas_infinity - pas) / tau_pas
- d(pik)/dt = (pik_infinity - pik) / tau_pik
- d(m)/dt = alpha_m * (1 - m) - beta_m * m
- d(h1)/dt = (h1_inf - h1) / tau_h1
- d(h2)/dt = (h2_inf - h2) / tau_h2
- d(d)/dt = (d_inf - d) / tau_d
- d(f)/dt = (f_inf - f) / tau_f
- d(f2)/dt = (f2_inf - f2) / tau_f2
- d(r)/dt = (r_infinity - r) / tau_r
- d(q_fast)/dt = (qfast_infinity - q_fast) / tau_qfast
- d(q_slow)/dt = (qslow_infinity - q_slow) / tau_qslow
- d(qa)/dt = (qa_infinity - qa) / tau_qa
- d(qi)/dt = (qi_infinity - qi) / tau_qi
- d(achf)/dt = alpha_achf * (1 - achf) - beta_achf * achf
- d(achs)/dt = alpha_achs * (1 - achs) - beta_achs * achs
- d(Ca_up)/dt = i_up - i_tr * V_rel / V_up
- d(Ca_rel)/dt = i_tr - i_rel - 10 * diff_f_CQ
- d(Cai)/dt = (i_diff * V_sub - i_up * V_up) / Vi - (0.045 * diff_f_CMi + 0.031 * diff_f_TC + 0.062 * diff_f_TMC)
- d(Casub)/dt = ((-(i_CaL - 2 * i_NaCa)) / (2 * F) + i_rel * V_rel) / V_sub - i_diff - 0.045 * diff_f_CMs - 0.031 / 1.2 * diff_f_CSL
- d(f_TC)/dt = diff_f_TC
- d(f_TMC)/dt = diff_f_TMC
- d(f_TMM)/dt = diff_f_TMM
- d(f_CMi)/dt = diff_f_CMi
- d(f_CMs)/dt = diff_f_CMs
- d(f_CQ)/dt = diff_f_CQ
- d(f_CSL)/dt = diff_f_CSL
- RTONF = R * T / F
- i_f = y * g_f * (V_membrane - (-30))
- y_inf = 1 / (1 + exp((V_hyperpolarising_activated_current_y_gate + 83.19 - (-7.2) * ACh_hyperpolarising_activated_current_y_gate^0.69 / (1.26^0.69 + ACh_hyperpolarising_activated_current_y_gate^0.69)) / 13.56))
- tau_y = 0.25 + 2 * exp((-(V_hyperpolarising_activated_current_y_gate + 70)^2) / 500)
- E_K_rapid_delayed_rectifier_potassium_current = RTONF * ln(Kc / Ki)
- i_Kr = g_Kr * (0.9 * paf + 0.1 * pas) * pik * (V_membrane - E_K_rapid_delayed_rectifier_potassium_current)
- paf_infinity = 1 / (1 + exp((V_rapid_delayed_rectifier_potassium_current_paf_gate + 10.22) / (-8.5)))
- tau_paf = 1 / (17 * exp(0.0398 * V_rapid_delayed_rectifier_potassium_current_paf_gate) + 0.211 * exp((-0.051) * V_rapid_delayed_rectifier_potassium_current_paf_gate))
- pas_infinity = 1 / (1 + exp((V_rapid_delayed_rectifier_potassium_current_pas_gate + 10.22) / (-8.5)))
- tau_pas = 0.33581 + 0.90673 * exp((-(V_rapid_delayed_rectifier_potassium_current_pas_gate + 10)^2) / 988.05)
- pik_infinity = 1 / (1 + exp((V_rapid_delayed_rectifier_potassium_current_pik_gate + 4.9) / 15.14)) * (1 - 0.3 * exp((-V_rapid_delayed_rectifier_potassium_current_pik_gate^2) / 500))
- alpha_pik = 92.01 * exp((-0.0183) * V_rapid_delayed_rectifier_potassium_current_pik_gate)
- beta_pik = 603.6 * exp(0.00942 * V_rapid_delayed_rectifier_potassium_current_pik_gate)
- tau_pik = 1 / (alpha_pik + beta_pik)
- g_K1_prime = g_K1 * (0.5 + 0.5 / (1 + exp((V_membrane + 30) / 5)))
- i_K1 = g_K1_prime * (Kc / (Kc + 0.59))^3 * (V_membrane + 81.9) / (1 + exp(1.393 * (V_membrane + 81.9 + 3.6) / RTONF))
- i_b = g_b * (V_membrane - E_b)
- i_p = I_p * (Nai / (5.64 + Nai))^3 * (Kc / (0.621 + Kc))^2 * 1.6 / (1.5 + exp((-(V_membrane + 60)) / 40))
- do = 1 + Cao / Kco * (1 + exp(Qco * V_membrane / RTONF)) + Nao / K1no + Nao^2 / (K1no * K2no) + Nao^3 / (K1no * K2no * K3no)
- k32 = exp(Qn * V_membrane / (2 * RTONF))
- k23 = (Nao^2 / (K1no * K2no) + Nao^3 / (K1no * K2no * K3no)) * exp((-Qn) * V_membrane / (2 * RTONF)) / do
- k21 = Cao / Kco * exp((-Qco) * V_membrane / RTONF) / do
- k34 = Nao / (K3no + Nao)
- di = 1 + Casub / Kci * (1 + exp((-Qci) * V_membrane / RTONF) + Nai / Kcni) + Nai / K1ni + Nai^2 / (K1ni * K2ni) + Nai^3 / (K1ni * K2ni * K3ni)
- k41 = exp((-Qn) * V_membrane / (2 * RTONF))
- k14 = (Nai^2 / (K1ni * K2ni) + Nai^3 / (K1ni * K2ni * K3ni)) * exp(Qn * V_membrane / (2 * RTONF)) / di
- k12 = Casub / Kci * exp((-Qci) * V_membrane / RTONF) / di
- k43 = Nai / (K3ni + Nai)
- x1 = k41 * k34 * (k23 + k21) + k21 * k32 * (k43 + k41)
- x2 = k32 * k43 * (k14 + k12) + k41 * k12 * (k34 + k32)
- x3 = k14 * k43 * (k23 + k21) + k12 * k23 * (k43 + k41)
- x4 = k23 * k34 * (k14 + k12) + k14 * k21 * (k34 + k32)
- i_NaCa = kNaCa * (x2 * k21 - x1 * k12) / (x1 + x2 + x3 + x4)
- E_Na = RTONF * ln(Nao / Nai)
- i_Na = g_Na * m^3 * (0.635 * h1 + 0.365 * h2) * Nao * V_membrane * F / RTONF * (exp((V_membrane - E_Na) / RTONF) - 1) / (exp(V_membrane / RTONF) - 1)
- E0_m = V_fast_sodium_current_m_gate + 44.4
- alpha_m = {(-460) * (-12.673) / exp(E0_m / (-12.673)) if abs(E0_m) < delta_m; otherwise (-460) * E0_m / (exp(E0_m / (-12.673)) - 1)}
- beta_m = 18400 * exp(E0_m / (-12.673))
- alpha_h1 = 44.9 * exp((V_fast_sodium_current_h1_gate + 66.9) / (-5.57))
- beta_h1 = 1491 / (1 + 323.3 * exp((V_fast_sodium_current_h1_gate + 94.6) / (-12.9)))
- h1_inf = alpha_h1 / (alpha_h1 + beta_h1)
- tau_h1 = 0.03 / (1 + exp((V_fast_sodium_current_h1_gate + 40) / 6)) + 0.00035
- alpha_h2 = 44.9 * exp((V_fast_sodium_current_h2_gate + 66.9) / (-5.57))
- beta_h2 = 1491 / (1 + 323.3 * exp((V_fast_sodium_current_h2_gate + 94.6) / (-12.9)))
- h2_inf = alpha_h2 / (alpha_h2 + beta_h2)
- tau_h2 = 0.12 / (1 + exp((V_fast_sodium_current_h2_gate + 60) / 2)) + 0.00295
- i_CaL = g_CaL * d * (0.675 * f + 0.325 * f2) * (V_membrane - E_CaL) * (1 - i_ACh * ACh_acetylcholine_sensitive_current / (0.9 + ACh_acetylcholine_sensitive_current) / 1)
- alpha_d = (-26.12) * (V_L_type_calcium_current_d_gate + 35) / (exp((V_L_type_calcium_current_d_gate + 35) / (-2.5)) - 1) + (-78.11) * V_L_type_calcium_current_d_gate / (exp((-0.208) * V_L_type_calcium_current_d_gate) - 1)
- beta_d = 10.52 * (V_L_type_calcium_current_d_gate - 5) / (exp(0.4 * (V_L_type_calcium_current_d_gate - 5)) - 1)
- d_inf = 1 / (1 + exp((V_L_type_calcium_current_d_gate - (-3.2 + act_shift)) / slope_factor_act))
- tau_d = 1 / (alpha_d + beta_d)
- f_inf = 1 / (1 + exp((V_L_type_calcium_current_f_gate - (-24 + inact_shift_L_type_calcium_current_f_gate)) / 6.31))
- tau_f = 0.01 + 0.1539 * exp((-(V_L_type_calcium_current_f_gate + 40)^2) / 185.67)
- f2_inf = 1 / (1 + exp((V_L_type_calcium_current_f2_gate - (-24 + inact_shift_L_type_calcium_current_f2_gate)) / 6.31))
- tau_f2 = 0.06 + 0.48076 * 2.25 * exp((-(V_L_type_calcium_current_f2_gate - (-40))^2) / 138.04)
- i_to = g_to * r * (0.45 * q_fast + 0.55 * q_slow) * (V_membrane - E_K_transient_outward_potassium_current)
- E_K_transient_outward_potassium_current = RTONF * ln(Kc / Ki)
- r_infinity = 1 / (1 + exp((V_transient_outward_potassium_current_r_gate - 7.44) / (-16.4)))
- tau_r = 0.596 + 3.118 / (1.037 * exp(0.09 * (V_transient_outward_potassium_current_r_gate + 30.61)) + 0.396 * exp((-0.12) * (V_transient_outward_potassium_current_r_gate + 23.84)))
- qfast_infinity = 1 / (1 + exp((V_transient_outward_potassium_current_qfast_gate + 33.8) / 6.12))
- tau_qfast = 12.66 + 4.72716 / (1 + exp((V_transient_outward_potassium_current_qfast_gate + 154.5) / 23.96))
- qslow_infinity = 1 / (1 + exp((V_transient_outward_potassium_current_qslow_gate + 33.8) / 6.12))
- tau_qslow = 0.1 + 4 * exp((-(V_transient_outward_potassium_current_qslow_gate + 65)^2) / 500)
- i_st = g_st * qa * qi * (V_membrane - E_st)
- qa_infinity = 1 / (1 + exp((V_sustained_outward_potassium_current_qa_gate - (-49.1)) / (-8.98)))
- alpha_qa = 1 / (0.15 * exp((-V_sustained_outward_potassium_current_qa_gate) / 11) + 0.2 * exp((-V_sustained_outward_potassium_current_qa_gate) / 700))
- beta_qa = 1 / (16 * exp(V_sustained_outward_potassium_current_qa_gate / 8) + 15 * exp(V_sustained_outward_potassium_current_qa_gate / 50))
- tau_qa = 0.001 / (alpha_qa + beta_qa)
- alpha_qi = 0.1504 / (3100 * exp(V_sustained_outward_potassium_current_qi_gate / 13) + 700 * exp(V_sustained_outward_potassium_current_qi_gate / 70))
- beta_qi = 0.1504 / (95 * exp((-V_sustained_outward_potassium_current_qi_gate) / 10) + 50 * exp((-V_sustained_outward_potassium_current_qi_gate) / 700)) + 0.000229 / (1 + exp((-V_sustained_outward_potassium_current_qi_gate) / 5))
- qi_infinity = alpha_qi / (alpha_qi + beta_qi)
- tau_qi = 0.001 / (alpha_qi + beta_qi)
- g_ACh = g_ACh_max * achf * achs * ACh_acetylcholine_sensitive_current^1.5 / (K_ACh^1.5 + ACh_acetylcholine_sensitive_current^1.5)
- i_ACh = g_ACh * Kc / (10 + Kc) * (V_membrane - E_K_rapid_delayed_rectifier_potassium_current) / (1 + exp((V_membrane - E_K_rapid_delayed_rectifier_potassium_current - 140) / (2.5 * RTONF)))
- beta_achf = 120 / (1 + exp((-(V_acetylcholine_sensitive_current_achf_gate + 50)) / 15))
- beta_achs = 5.82 / (1 + exp((-(V_acetylcholine_sensitive_current_achs_gate + 50)) / 15))
- i_diff = (Casub - Cai) / 0.04
- i_up = 5 / (1 + K_up / Cai)
- i_tr = (Ca_up - Ca_rel) / tau_tr
- i_rel = P_rel * (Ca_rel - Casub) / (1 + (0.0012 / Casub)^2)
- V_up = 0.0116 * V_cell
- V_rel = 0.0012 * V_cell
- Vi = 0.46 * V_cell - V_sub
- V_sub = 0.01 * V_cell
- diff_f_TC = 88.8 * Cai * (1 - f_TC) - 0.446 * f_TC
- diff_f_TMC = 227.7 * Cai * (1 - f_TMC - f_TMM) - 0.00751 * f_TMC
- diff_f_TMM = 2.277 * 2.5 * (1 - f_TMC - f_TMM) - 0.751 * f_TMM
- diff_f_CMi = 227.7 * Cai * (1 - f_CMi) - 0.542 * f_CMi
- diff_f_CMs = 227.7 * Casub * (1 - f_CMs) - 0.542 * f_CMs
- diff_f_CQ = 0.534 * Ca_rel * (1 - f_CQ) - 0.445 * f_CQ
- diff_f_CSL = 0.001 * (115 * Casub * (1 - f_CSL) - 1000 * f_CSL)

Parameters
V_membrane (V) = -49.7094; R = 8314.47; T = 310; F = 96485.3; C = 4e-05; g_f = 0.001; y = 0.0462303; V_hyperpolarising_activated_current_y_gate (V); time_hyperpolarising_activated_current_y_gate (time); ACh_hyperpolarising_activated_current_y_gate (ACh); g_Kr = 0.0035; paf = 0.192515
time_rapid_delayed_rectifier_potassium_current_paf_gate (time); V_rapid_delayed_rectifier_potassium_current_paf_gate (V); pas = 0.0797183; time_rapid_delayed_rectifier_potassium_current_pas_gate (time); V_rapid_delayed_rectifier_potassium_current_pas_gate (V); pik = 0.949024; time_rapid_delayed_rectifier_potassium_current_pik_gate (time); V_rapid_delayed_rectifier_potassium_current_pik_gate (V); g_K1 = 0; g_b = 0.0012; E_b = -22.5; I_p = 0.14268
kNaCa = 2.14455; Qci = 0.1369; Qn = 0.4315; Qco = 0; Kci = 0.0207; K1ni = 395.3; K2ni = 2.289; K3ni = 26.44; Kcni = 26.44; K3no = 4.663; K1no = 1628; K2no = 561.4
Kco = 3.663; g_Na = 0; m = 0.143642; V_fast_sodium_current_m_gate (V); time_fast_sodium_current_m_gate (time); delta_m = 1e-05; h1 = 0.024321; V_fast_sodium_current_h1_gate (V); time_fast_sodium_current_h1_gate (time); h2 = 0.0157156; V_fast_sodium_current_h2_gate (V); time_fast_sodium_current_h2_gate (time)
g_CaL = 0.009; E_CaL = 62; d = 0.0017925; V_L_type_calcium_current_d_gate (V); time_L_type_calcium_current_d_gate (time); act_shift = -15; slope_factor_act = -5; f = 0.975551; V_L_type_calcium_current_f_gate (V); time_L_type_calcium_current_f_gate (time); inact_shift_L_type_calcium_current_f_gate (inact_shift) = -5; f2 = 0.774394
V_L_type_calcium_current_f2_gate (V); time_L_type_calcium_current_f2_gate (time); inact_shift_L_type_calcium_current_f2_gate (inact_shift) = -5; g_to = 0; r = 0.0296517; V_transient_outward_potassium_current_r_gate (V); time_transient_outward_potassium_current_r_gate (time); q_fast = 0.899732; V_transient_outward_potassium_current_qfast_gate (V); time_transient_outward_potassium_current_qfast_gate (time); q_slow = 0.190112; V_transient_outward_potassium_current_qslow_gate (V)
time_transient_outward_potassium_current_qslow_gate (time); E_st = -37.4; g_st = 0.0001; qa = 0.476405; V_sustained_outward_potassium_current_qa_gate (V); time_sustained_outward_potassium_current_qa_gate (time); qi = 0.542304; V_sustained_outward_potassium_current_qi_gate (V); time_sustained_outward_potassium_current_qi_gate (time); g_ACh_max = 0.0198; ACh_acetylcholine_sensitive_current (ACh) = 0; K_ACh = 0.00035
achf = 0.55056; alpha_achf = 73.1; time_acetylcholine_sensitive_current_achf_gate (time); V_acetylcholine_sensitive_current_achf_gate (V); achs = 0.567277; alpha_achs = 3.7; time_acetylcholine_sensitive_current_achs_gate (time); V_acetylcholine_sensitive_current_achs_gate (V); Nao = 140; Nai = 8; Cao = 2; Cai = 0.00018497
Casub = 0.000160311; V_cell = 3.18872e-06; Ca_up = 1.11093; Ca_rel = 0.29625; P_rel = 1500; K_up = 0.0006; tau_tr = 0.06; f_TC = 0.0356473; f_TMC = 0.443317; f_TMM = 0.491719; f_CMi = 0.0723008; f_CMs = 0.0630771
f_CQ = 0.261431; f_CSL = 4.14977e-05; Kc = 5.4; Ki = 140